# SYT5
Organism: Homo sapiens
Identifier: O00445
Protein name: Synaptotagmin-5

Regulation collected from pathway and interaction resources:
1. E2F4 (Transcription factor E2F4) regulates transcription of SYT5 [HTRIdb; PMID 17531812]
2. Binding partners, no direction known: RAB1A [HPRD, SPIKE; PMID 16169070]; SYT5 [HINT, HPRD; PMID 27793683, 10531343]

Intercellular roles and location: intracellular, transmembrane, transmembrane predicted